Pathway figure: NCC cellular metabolism is coupled to a developmental program
Paper: Non-canonical nuclear function of glutaminase cooperates with Wnt signaling to drive EMT during neural crest development. Nioosha Nekooie Marnany, et al. Nat Commun. 2025;16(NA). PMC12215756, F10
Possible Homo sapiens genes, matched automatically to the figure's text: WNT1, GLS, PKM, SNAI1, SNAI2, FOXD3

Caption: Model depicting the role of the glucose and glutamine metabolic pathways in the control of NCC delamination and migration. Metabolic activity undergoes significant changes during delamination and migration, transitioning from quiescence with reduced production of energy to active mitochondrial respiration for efficient energy production. This shift is driven in part by a change in glucose utilization from anabolism to active bioenergetics and by the function of GLS, a key enzyme in glutamine metabolism. During delamination, GLS accumulates into the nucleus under the control of glutamine, where it associates with β-catenin (red dots in top panels), a key player of the Wnt signaling pathway. Alternatively, GLS and β-catenin associate in the cytoplasm and are translocated together into the nucleus. Once in the nucleus, GLS and β-catenin would participate in the control of expression of key genes, such as Snail-2, Foxd-3, and Cyclin-E, to regulate EMT and cell-cycle progression, two necessary events of the delamination process. At completion of delamination, Wnt signaling becomes inactive and GLS is no longer present in the nucleus. Instead, GLS displays its classical enzymatic activity in mitochondria to convert glutamine into glutamate, to support ATP production alongside glucose to promote NCC migration
